DTTP biosynthesis in Cytophaga hutchinsonii (strain ATCC 33406 / DSM 1761 / CIP 103989 / NBRC 15051 / NCIMB 9469 / D465)

Class: Pyrimidine metabolism

Member: Thymidylate synthase, gene thyA (CHU_1289), UniProt Q11VK5, EC 2.1.1.45
  dUMP + (6R)-5,10-methylene-5,6,7,8-tetrahydrofolate = 7,8-dihydrofolate + dTMP [RHEA:12104]
  Location: Cytoplasm
  Function: Catalyzes the reductive methylation of 2'-deoxyuridine-5'-monophosphate (dUMP) to 2'-deoxythymidine-5'-monophosphate (dTMP) while utilizing 5,10-methylenetetrahydrofolate (mTHF) as the methyl donor and reductant in the reaction, yielding dihydrofolate (DHF) as a by-product. This enzymatic reaction provides an intracellular de novo source of dTMP, an essential precursor for DNA biosynthesis.
  Evidence for the pathway: by sequence model
